MNXR151387: dipeptide:proton symport

Reaction: PMF (MNXM01) [side 1] + a dipeptide (MNXM729062) [side 1] = PMF (MNXM01) [side 2] + a dipeptide (MNXM729062) [side 2]
Mass and charge balanced. Transport between compartments.
Compounds:
- PMF (MNXM01; mnx:PMF), H, charge 1, SMILES [H+]
- a dipeptide (MNXM729062; metacycM:DIPEPTIDES), C4H6N2O3*2, charge 0, SMILES [*]C([NH3+])C(=O)NC([*])C(=O)[O-]

The same reaction in each source database:
- MetaCyc TRANS-RXN0-288 (dipeptide:proton symport): a dipeptide [outside] + H+ [outside] <=> a dipeptide [inside] + H+ [inside]
